# PreQ1 regulon

Organism: Staphylococcus carnosus subsp. carnosus TM300
Source: RegPrecise 3
Regulator type: RNA regulatory element
Size: 4 genes in 2 operons
Method: comparative genomics reconstruction; positions are relative to the first gene's start codon

Regulated operons:
- queC-queD-queE. Element: ATAAACAGAGGTTCC... at -212 (score 34.2). Genes: queC (Sca_0360): Queuosine Biosynthesis QueC ATPase; queD (Sca_0359): Queuosine biosynthesis QueD, PTPS-I; queE (Sca_0358): 7-cyano-7-deazaguanosine (preQ0) biosynthesis protein QueE.
- ypdP. Element: AGTTTGCGGTTTCTA... at -49 (score 19.1). Genes: ypdP (Sca_1074): Substrate-specific component YpdP (COG1738) of predicted queuosine-regulated ECF transporter.

Biological process: Queuosine biosynthesis
Effector: Pre-queuosine1
Regulator family: RF00522
Regulog: PreQ1 - Staphylococcaceae
